2-(2,5-difluorophenyl)-5-(2-(methylsulfonyl)-2,6-dihydropyrrolo(3,4-c)pyrazol-5(4H)-yl)tetrahydro-2H-pyran-3-amine
Mus musculus, Comparative Toxicogenomics Database, MeSH C587539

Interactions in context:
- 2-(2,5-difluorophenyl)-5-(2-(methylsulfonyl)-2,6-dihydropyrrolo(3,4-c)pyrazol-5(4H)-yl)tetrahydro-2H-pyran-3-amine inhibits the reaction [Dietary Fats results in increased expression of CXCL1 protein] (PMID 34533252)
- 2-(2,5-difluorophenyl)-5-(2-(methylsulfonyl)-2,6-dihydropyrrolo(3,4-c)pyrazol-5(4H)-yl)tetrahydro-2H-pyran-3-amine inhibits the reaction [Dietary Fats results in increased expression of GPT protein] (PMID 34533252)
- 2-(2,5-difluorophenyl)-5-(2-(methylsulfonyl)-2,6-dihydropyrrolo(3,4-c)pyrazol-5(4H)-yl)tetrahydro-2H-pyran-3-amine inhibits the reaction [Dietary Fats results in increased expression of IL1A protein] (PMID 34533252)
- 2-(2,5-difluorophenyl)-5-(2-(methylsulfonyl)-2,6-dihydropyrrolo(3,4-c)pyrazol-5(4H)-yl)tetrahydro-2H-pyran-3-amine inhibits the reaction [Dietary Fats results in increased expression of IL6 protein] (PMID 34533252)
- 2-(2,5-difluorophenyl)-5-(2-(methylsulfonyl)-2,6-dihydropyrrolo(3,4-c)pyrazol-5(4H)-yl)tetrahydro-2H-pyran-3-amine inhibits the reaction [Dietary Fats results in increased expression of INS1 protein] (PMID 34533252)
- 2-(2,5-difluorophenyl)-5-(2-(methylsulfonyl)-2,6-dihydropyrrolo(3,4-c)pyrazol-5(4H)-yl)tetrahydro-2H-pyran-3-amine inhibits the reaction [Dietary Fats results in increased expression of RELA protein] (PMID 34533252)
- 2-(2,5-difluorophenyl)-5-(2-(methylsulfonyl)-2,6-dihydropyrrolo(3,4-c)pyrazol-5(4H)-yl)tetrahydro-2H-pyran-3-amine inhibits the reaction [Dietary Fats results in decreased expression of SIRT1 protein] (PMID 34533252)

Effects on cell and tissue processes:
- 2-(2,5-difluorophenyl)-5-(2-(methylsulfonyl)-2,6-dihydropyrrolo(3,4-c)pyrazol-5(4H)-yl)tetrahydro-2H-pyran-3-amine inhibits the reaction [[Dietary Fats affects cholesterol metabolic process] which results in increased abundance of Cholesterol], in Serum (PMID 34533252)
- 2-(2,5-difluorophenyl)-5-(2-(methylsulfonyl)-2,6-dihydropyrrolo(3,4-c)pyrazol-5(4H)-yl)tetrahydro-2H-pyran-3-amine inhibits the reaction [[Dietary Fats affects lipid catabolic process] which results in increased abundance of Malondialdehyde], in Liver (PMID 34533252)
- 2-(2,5-difluorophenyl)-5-(2-(methylsulfonyl)-2,6-dihydropyrrolo(3,4-c)pyrazol-5(4H)-yl)tetrahydro-2H-pyran-3-amine inhibits the reaction [Dietary Fats results in decreased superoxide dismutase activity], in Liver (PMID 34533252)
- 2-(2,5-difluorophenyl)-5-(2-(methylsulfonyl)-2,6-dihydropyrrolo(3,4-c)pyrazol-5(4H)-yl)tetrahydro-2H-pyran-3-amine inhibits the reaction [[Dietary Fats affects triglyceride metabolic process] which results in increased abundance of Triglycerides], in Serum (PMID 34533252)
